# Cytochrome P450 98A8 (CYP98A8, UniProt Q9CA61)

Organism: Arabidopsis thaliana
Cofactors: Heme
EC: 1.14.-.-

## Function
Acts redundantly with CYP98A9 as tricoumaroylspermidine meta-hydroxylase. Catalyzes also the meta-hydroxylation of the three triferuloylspermidine phenolic rings. Unable to use 5-O-(4-coumaroyl) D-quinate or 5-O-(4-coumaroyl) shikimate as substrates.

## Reactions catalysed
N1,N5,N10-Tricoumaroyl spermidine => N1,N5,N10-Tricaffeoyl spermidine
N1,N5,N10-Triferuloyl spermidine  => N1,N5,N10-Tri(hydroxyferuloyl) spermidine